Text mining of the figure suggests these Homo sapiens genes: PDC, AHR, CD4

Caption: Bacterial components that affect innate and adaptive immunity in the intestine. Bacterial MAMPS signal through host PRRs. PSA (A) from Bacteroides fragilis interacts with TLR2 on plasmacytoid pDCs to induce IL‐10 production from CD4+ T cells and Treg clonal expansion. Lactobacillus plantarum d‐alanylated teichoic acid (D) also signals through TLR2 on DCs to modulate effector and regulatory T‐cell populations. Flagellin activation of TLR5 on epithelial cells alters microbiota composition. Luminal bacteria promote mucus secretion and movement of monocytes closer to epithelial stem cells through a MyD88‐dependent signalling pathway. Sphingolipid metabolites from B. fragilis promote iNKT activation in adults. SCFA metabolites from bacteria impact immunity through multiple mechanisms: activation of GPRs, inhibition of HDACs, and regulation of autophagy. Butyrate exerts anti‐inflammatory effects on macrophages through HDAC inhibition and promotes barrier function in IECs through stabilization of HIF. Lactobacilli produce an AhR ligand, indole‐3‐aldehyde, which induces IL‐22, promoting AMP expression and mucosal homeostasis. AhR signalling on ILC3s also inhibits Th17 cell expansion. AhR, aryl hydrocarbon receptor; AMPs, antimicrobial peptides; GPRs, G protein‐coupled receptors; HIF, hypoxia‐inducible factor; I, indole‐3‐aldehyde, an AhR ligand; IECs, intestinal epithelial cells, ILC3, group 3 innate lymphoid cell; MAMPS, microbe‐associated molecular patterns; MyD88, myeloid differentiation primary response protein 88; PRRs, pattern recognition receptors; pDCs, plasmacytoid dendritic cells; PSA, polysaccharide A from Bacteroides fragilis; SCFAs, short‐chain fatty acids; TLRs, Toll‐like receptors.
Paper: Microbiota and host immune responses: a love–hate relationship. Sarah Tomkovich, et al. Immunology. 2016 Jan;147(1):1-10. PMC4693877, F2
Pathway figure: Bacterial components that affect innate and adaptive immunity in the intestine
